D-glycero-D-manno-heptose 7-phosphate biosynthesis in Leptospira biflexa serovar Patoc (strain Patoc 1 / ATCC 23582 / Paris)

Class: Carbohydrate biosynthesis

Sub-pathway: D-glycero-alpha-D-manno-heptose 7-phosphate and D-glycero-beta-D-manno-heptose 7-phosphate from sedoheptulose 7-phosphate
Step 1 of 1: Phosphoheptose isomerase, gene gmhA (LEPBI_I1621), UniProt B0SR27, EC 5.3.1.28
  2 D-sedoheptulose 7-phosphate = D-glycero-alpha-D-manno-heptose 7-phosphate + D-glycero-beta-D-manno-heptose 7-phosphate [RHEA:27489]
  Cofactors: Zn(2+)
  Location: Cytoplasm
  Evidence for the pathway: by sequence model
